Fulvestrant (part 5 of 19)
Homo sapiens, Comparative Toxicogenomics Database, MeSH D000077267

- [bisphenol A co-treated with Fulvestrant] results in increased methylation of CRH gene (PMID 31601247)
- [bisphenol A co-treated with Fulvestrant] results in decreased methylation of CRIP2 gene (PMID 31601247)
- [bisphenol A co-treated with Fulvestrant] results in decreased methylation of CRISPLD1 gene (PMID 31601247)
- [bisphenol A co-treated with Fulvestrant] results in increased methylation of CRMP1 gene (PMID 31601247)
- [bisphenol A co-treated with Fulvestrant] results in increased methylation of CRNN gene (PMID 31601247)
- [bisphenol A co-treated with Fulvestrant] results in increased methylation of CRPPA gene (PMID 31601247)
- [bisphenol A co-treated with Fulvestrant] results in increased methylation of CRYBG1 gene (PMID 31601247)
- [bisphenol S co-treated with Fulvestrant] results in decreased methylation of CRYBG1 gene (PMID 31601247)
- [bisphenol F co-treated with Fulvestrant] results in decreased methylation of CSAD gene (PMID 31601247)
- [bisphenol S co-treated with Fulvestrant] results in decreased methylation of CSDE1 gene (PMID 31601247)
- [bisphenol A co-treated with Fulvestrant] results in increased methylation of CSF1 gene (PMID 31601247)
- [bisphenol A co-treated with Fulvestrant] results in decreased methylation of CSF1R gene (PMID 31601247)
- [bisphenol A co-treated with Fulvestrant] results in decreased methylation of CSGALNACT1 gene (PMID 31601247)
- [bisphenol A co-treated with Fulvestrant] results in decreased methylation of CSMD1 gene (PMID 31601247)
- [bisphenol F co-treated with Fulvestrant] results in decreased methylation of CSMD1 gene (PMID 31601247)
- [bisphenol A co-treated with Fulvestrant] affects the methylation of CSMD2 gene (PMID 31601247)
- [bisphenol A co-treated with Fulvestrant] results in decreased methylation of CSMD3 gene (PMID 31601247)
- [bisphenol S co-treated with Fulvestrant] results in decreased methylation of CSN1S1 gene (PMID 31601247)
- [bisphenol A co-treated with Fulvestrant] results in increased methylation of CSNK1D gene (PMID 31601247)
- [bisphenol A co-treated with Fulvestrant] results in increased methylation of CSRNP3 gene (PMID 31601247)
- [bisphenol F co-treated with Fulvestrant] results in increased methylation of CSRNP3 gene (PMID 31601247)
- [bisphenol A co-treated with Fulvestrant] results in decreased methylation of CST5 gene (PMID 31601247)
- [bisphenol A co-treated with Fulvestrant] results in increased methylation of CSTPP1 gene (PMID 31601247)
- [bisphenol S co-treated with Fulvestrant] results in decreased methylation of CT45A1 gene (PMID 31601247)
- [bisphenol A co-treated with Fulvestrant] results in decreased methylation of CT45A5 gene (PMID 31601247)
- [bisphenol A co-treated with Fulvestrant] results in increased methylation of CTBP2 gene (PMID 31601247)
- [bisphenol A co-treated with Fulvestrant] results in decreased methylation of CTBS gene (PMID 31601247)
- [bisphenol S co-treated with Fulvestrant] results in increased methylation of CTC1 gene (PMID 31601247)
- [bisphenol A co-treated with Fulvestrant] results in decreased methylation of CTDP1 gene (PMID 31601247)
- [bisphenol F co-treated with Fulvestrant] results in increased methylation of CTDP1 gene (PMID 31601247)
- [bisphenol A co-treated with Fulvestrant] results in increased methylation of CTDSPL2 gene (PMID 31601247)
- [bisphenol A co-treated with Fulvestrant] results in increased methylation of CTNNA1 gene (PMID 31601247)
- [bisphenol A co-treated with Fulvestrant] affects the methylation of CTNNA2 gene (PMID 31601247)
- [bisphenol F co-treated with Fulvestrant] results in decreased methylation of CTNNA2 gene (PMID 31601247)
- [AG 1879 co-treated with Fulvestrant] inhibits the reaction [Chlorpyrifos results in decreased expression of and affects the localization of CTNNB1 protein] (PMID 32956863)
- [bisphenol A co-treated with Fulvestrant] results in decreased methylation of CTNNB1 gene (PMID 31601247)
- Fulvestrant inhibits the reaction [bisphenol S results in increased expression of CTNNB1 protein] (PMID 36565802)
- Fulvestrant inhibits the reaction [Chlorpyrifos results in decreased expression of CTNNB1 protein] (PMID 32956863)
- [bisphenol A co-treated with Fulvestrant] results in increased methylation of CTNNBIP1 gene (PMID 31601247)
- Fulvestrant inhibits the reaction [4-tert-octylphenol results in increased expression of CTSB mRNA] (PMID 23219593)
- Fulvestrant inhibits the reaction [4-tert-octylphenol results in increased expression of CTSB protein] (PMID 23219593)
- Fulvestrant inhibits the reaction [bisphenol A results in increased expression of CTSB protein] (PMID 28844962)
- Fulvestrant inhibits the reaction [Estradiol results in increased expression of CTSB protein] (PMID 28844962)
- Fulvestrant inhibits the reaction [Triclosan results in increased expression of CTSB protein] (PMID 28844962)
- [bisphenol A co-treated with Fulvestrant] results in increased methylation of CTSD gene (PMID 31601247)
- Fulvestrant inhibits the reaction [1,7-diphenyl-5-heptene-3-one results in increased expression of CTSD mRNA] (PMID 19654927)
- Fulvestrant inhibits the reaction [4-tert-octylphenol results in increased expression of CTSD mRNA] (PMID 23219593)
- Fulvestrant inhibits the reaction [Benzo(a)pyrene analog results in increased expression of CTSD mRNA] (PMID 19365803)
- Fulvestrant inhibits the reaction [Benzo(a)pyrene results in increased expression of CTSD mRNA] (PMID 19365803)
- Fulvestrant inhibits the reaction [bisphenol A promotes the reaction [ESR1 protein binds to CTSD promoter]] (PMID 27366082)
- Fulvestrant inhibits the reaction [bisphenol A results in increased expression of CTSD protein] (PMID 26407941, 28844962)
- Fulvestrant inhibits the reaction [cyprodinil results in increased expression of CTSD protein] (PMID 26344002)
- Fulvestrant inhibits the reaction [Diarylheptanoids results in increased expression of CTSD mRNA] (PMID 19654927)
- Fulvestrant inhibits the reaction [Estradiol results in increased expression of CTSD mRNA] (PMID 19365803, 19654927, 31393563)
- Fulvestrant inhibits the reaction [Estradiol results in increased expression of CTSD protein] (PMID 26344002, 26407941, 27539251)
- Fulvestrant inhibits the reaction [Eucalyptol results in increased expression of CTSD mRNA] (PMID 31393563)
- Fulvestrant inhibits the reaction [fludioxonil results in increased expression of CTSD protein] (PMID 27539251)
- Fulvestrant inhibits the reaction [lavender oil results in increased expression of CTSD mRNA] (PMID 31393563)
- Fulvestrant inhibits the reaction [Limonene results in increased expression of CTSD mRNA] (PMID 31393563)
- Fulvestrant inhibits the reaction [linalool results in increased expression of CTSD mRNA] (PMID 31393563)
- Fulvestrant inhibits the reaction [linalyl acetate results in increased expression of CTSD mRNA] (PMID 31393563)
- Fulvestrant inhibits the reaction [N-(2,3-dichloro-4-hydroxyphenyl)-1-methylcyclohexanecarboxamide results in increased expression of CTSD protein] (PMID 26344002)
- Fulvestrant inhibits the reaction [nonylphenol promotes the reaction [ESR1 protein binds to CTSD promoter]] (PMID 27366082)
- Fulvestrant inhibits the reaction [nonylphenol results in increased expression of CTSD protein] (PMID 26407941)
- Fulvestrant inhibits the reaction [Tea Tree Oil results in increased expression of CTSD mRNA] (PMID 31393563)
- Fulvestrant inhibits the reaction [terpinenol-4 results in increased expression of CTSD mRNA] (PMID 31393563)
- Fulvestrant inhibits the reaction [Triclosan results in increased expression of CTSD protein] (PMID 28844962)
- arsenite inhibits the reaction [Fulvestrant results in increased expression of CTSO mRNA] (PMID 31646340)
- Cadmium inhibits the reaction [Fulvestrant results in increased expression of CTSO mRNA] (PMID 31646340)
- Estradiol inhibits the reaction [Fulvestrant results in increased expression of CTSO mRNA] (PMID 31646340)
- Fulvestrant inhibits the reaction [arsenite results in increased expression of CTSO mRNA] (PMID 31646340)
- Fulvestrant inhibits the reaction [Cadmium results in increased expression of CTSO mRNA] (PMID 31646340)
- Fulvestrant inhibits the reaction [Estradiol results in increased expression of CTSO mRNA] (PMID 31646340)
- [bisphenol A co-treated with Fulvestrant] results in increased methylation of CUBN gene (PMID 31601247)
- [bisphenol A co-treated with Fulvestrant] results in increased methylation of CUL9 gene (PMID 31601247)
- [bisphenol F co-treated with Fulvestrant] results in increased methylation of CUX1 gene (PMID 31601247)
- [bisphenol S co-treated with Fulvestrant] results in increased methylation of CWH43 gene (PMID 31601247)
- [bisphenol A co-treated with Fulvestrant] results in increased methylation of CXADR gene (PMID 31601247)
- Fulvestrant inhibits the reaction [Estradiol results in increased expression of CXCL10 mRNA] (PMID 15557169)
- Fulvestrant inhibits the reaction [Estradiol results in increased expression of CXCL11 mRNA] (PMID 15557169)
- Fulvestrant inhibits the reaction [2,2-bis(4-hydroxyphenyl)-1,1,1-trichloroethane results in increased expression of CXCL12 mRNA] (PMID 22549810)
- Fulvestrant inhibits the reaction [2,2-bis(4-hydroxyphenyl)-1,1,1-trichloroethane results in increased expression of CXCL12 protein] (PMID 22549810)
- Fulvestrant inhibits the reaction [27-hydroxycholesterol results in increased expression of CXCL12 mRNA] (PMID 17872378)
- Fulvestrant inhibits the reaction [bisphenol AF results in increased expression of CXCL12 mRNA] (PMID 26435001)
- Fulvestrant inhibits the reaction [bisphenol AF results in increased secretion of CXCL12 protein] (PMID 26435001)
- Fulvestrant inhibits the reaction [CXCL12 protein results in increased expression of CXCL12 mRNA] (PMID 19584281, 19584281)
- Fulvestrant inhibits the reaction [CXCL12 protein results in increased expression of EB1 mRNA] (PMID 19584281)
- Fulvestrant inhibits the reaction [CXCL12 protein results in increased expression of PGR mRNA] (PMID 19584281)
- Fulvestrant inhibits the reaction [Estradiol results in increased expression of CXCL12 mRNA] (PMID 17872378, 22549810)
- Fulvestrant inhibits the reaction [Estradiol results in increased expression of CXCL12 protein] (PMID 22549810)
- Fulvestrant inhibits the reaction [Genistein results in increased expression of CXCL12 mRNA] (PMID 22549810)
- Fulvestrant inhibits the reaction [Genistein results in increased expression of CXCL12 protein] (PMID 22549810)
- [bisphenol A co-treated with Fulvestrant] results in increased methylation of CXCL6 gene (PMID 31601247)
- Fulvestrant inhibits the reaction [2,4,5,2',4',5'-hexachlorobiphenyl results in decreased secretion of CXCL8 protein] (PMID 25433332)
- Fulvestrant inhibits the reaction [3,4,5,3',4'-pentachlorobiphenyl results in decreased secretion of CXCL8 protein] (PMID 25433332)
- Fulvestrant inhibits the reaction [bisphenol A results in decreased expression of CXCL8 protein] (PMID 28736254)
- Fulvestrant inhibits the reaction [Estrogens, Conjugated (USP) inhibits the reaction [Tetradecanoylphorbol Acetate results in increased expression of CXCL8 mRNA]] (PMID 31217279)
- Fulvestrant inhibits the reaction [bisphenol A results in increased expression of CXCR4 protein] (PMID 28844962)
- Fulvestrant inhibits the reaction [Estradiol results in increased expression of CXCR4 protein] (PMID 28844962)
- Fulvestrant inhibits the reaction [Triclosan results in increased expression of CXCR4 protein] (PMID 28844962)
- [bisphenol A co-treated with Fulvestrant] results in increased methylation of CXORF38 gene (PMID 31601247)
- [bisphenol F co-treated with Fulvestrant] results in decreased methylation of CXXC1P1 gene (PMID 31601247)
- Fulvestrant inhibits the reaction [Diethylstilbestrol affects the localization of CYCS protein] (PMID 16924424)
- Fulvestrant inhibits the reaction [Estradiol affects the localization of CYCS protein] (PMID 16924424)
- Fulvestrant inhibits the reaction [Genistein affects the localization of CYCS protein] (PMID 16924424)
- Fulvestrant inhibits the reaction [Tamoxifen affects the localization of CYCS protein] (PMID 16924424)
- [bisphenol A co-treated with Fulvestrant] results in increased methylation of CYFIP1 gene (PMID 31601247)
- Fulvestrant inhibits the reaction [bisphenol A results in increased expression of CYP11A1 mRNA] (PMID 34537452)
- Fulvestrant inhibits the reaction [bisphenol A results in increased expression of CYP11A1 protein] (PMID 34537452)
- Fulvestrant inhibits the reaction [[FSHB protein co-treated with TGFB1 protein] promotes the reaction [NCOA1 protein binds to CYP11A1 gene]] (PMID 18511507)
- Fulvestrant inhibits the reaction [[FSHB protein co-treated with TGFB1 protein] promotes the reaction [PPARGC1A protein binds to CYP11A1 gene]] (PMID 18511507)
- Fulvestrant inhibits the reaction [TGFB1 protein promotes the reaction [FSHB protein promotes the reaction [ESR1 protein binds to CYP11A1 gene]]] (PMID 18511507)
- Fulvestrant inhibits the reaction [TGFB1 protein promotes the reaction [FSHB protein results in increased expression of CYP11A1 protein]] (PMID 18511507)
- Fulvestrant inhibits the reaction [bisphenol A results in increased expression of CYP17A1 mRNA] (PMID 34537452)
- Fulvestrant inhibits the reaction [bisphenol A results in increased expression of CYP17A1 protein] (PMID 34537452)
- arsenite inhibits the reaction [Fulvestrant results in increased expression of CYP19A1 mRNA] (PMID 31646340)
- Cadmium inhibits the reaction [Fulvestrant results in increased expression of CYP19A1 mRNA] (PMID 31646340)
- Estradiol inhibits the reaction [Fulvestrant results in increased expression of CYP19A1 mRNA] (PMID 31646340)
- Fulvestrant inhibits the reaction [butylbenzyl phthalate results in increased activity of CYP19A1 protein] (PMID 31016752)
- Fulvestrant inhibits the reaction [Dronabinol results in increased expression of CYP19A1 protein] (PMID 32647869)
- Fulvestrant inhibits the reaction [daidzein results in decreased expression of CYP1A1 mRNA] (PMID 28985473)
- Fulvestrant inhibits the reaction [Estradiol results in decreased expression of CYP1A1 mRNA] (PMID 28985473, 31646340)
- Fulvestrant inhibits the reaction [Estradiol results in increased expression of CYP1A1 mRNA] (PMID 10619402, 28618207)
- Fulvestrant inhibits the reaction [Estradiol results in increased expression of CYP1A1 protein] (PMID 28618207)
- Fulvestrant inhibits the reaction [Genistein results in decreased expression of CYP1A1 mRNA] (PMID 28985473)
- Fulvestrant inhibits the reaction [Tetrachlorodibenzodioxin promotes the reaction [ESR1 protein binds to CYP1A1 promoter]] (PMID 19460354)
- Fulvestrant promotes the reaction [3,4,5,3',4'-pentachlorobiphenyl results in increased expression of CYP1A1 mRNA] (PMID 21513769)
- Fulvestrant promotes the reaction [biochanin A results in increased expression of CYP1A1 mRNA] (PMID 28985473)
- Fulvestrant promotes the reaction [formononetin results in increased expression of CYP1A1 mRNA] (PMID 28985473)
- Fulvestrant promotes the reaction [Tetrachlorodibenzodioxin results in increased expression of CYP1A1 mRNA] (PMID 28985473)
- [bisphenol F co-treated with Fulvestrant] results in decreased methylation of CYP1B1 gene (PMID 31601247)
- Fulvestrant inhibits the reaction [2-amino-1-methyl-6-phenylimidazo(4,5-b)pyridine results in increased expression of CYP1B1 mRNA] (PMID 29362861)
- Fulvestrant inhibits the reaction [Dinoprostone results in increased expression of CYP1B1 mRNA] (PMID 20093341)
- Fulvestrant inhibits the reaction [Dinoprostone results in increased expression of CYP1B1 protein] (PMID 20093341)
- Fulvestrant inhibits the reaction [Estradiol results in increased expression of CYP1B1 mRNA] (PMID 29362861)
- Fulvestrant inhibits the reaction [Tetrachlorodibenzodioxin promotes the reaction [ESR1 protein binds to CYP1B1 promoter]] (PMID 19460354)
- Fulvestrant promotes the reaction [3,4,5,3',4'-pentachlorobiphenyl results in increased expression of CYP1B1 mRNA] (PMID 21513769)
- Fulvestrant promotes the reaction [Tetrachlorodibenzodioxin results in increased expression of CYP1B1 mRNA] (PMID 28985473)
- [bisphenol A co-treated with Fulvestrant] results in decreased methylation of CYP27C1 gene (PMID 31601247)
- Fulvestrant inhibits the reaction [Estradiol results in increased expression of CYP2A6 mRNA] (PMID 17646279)
- [bisphenol A co-treated with Fulvestrant] results in increased methylation of CYP2C18 gene (PMID 31601247)
- [bisphenol S co-treated with Fulvestrant] results in increased methylation of CYP2C18 gene (PMID 31601247)
- Fulvestrant inhibits the reaction [2-amino-1-methyl-6-phenylimidazo(4,5-b)pyridine results in increased expression of CYP2E1 mRNA] (PMID 29362861)
- [bisphenol S co-treated with Fulvestrant] results in decreased methylation of CYP4F22 gene (PMID 31601247)
- [bisphenol F co-treated with Fulvestrant] results in decreased methylation of CYP7B1 gene (PMID 31601247)
- [bisphenol A co-treated with Fulvestrant] results in increased methylation of CYREN gene (PMID 31601247)
- [bisphenol A co-treated with Fulvestrant] results in increased methylation of CYSTM1 gene (PMID 31601247)
- [bisphenol F co-treated with Fulvestrant] results in increased methylation of CYTH3 gene (PMID 31601247)
- [bisphenol A co-treated with Fulvestrant] results in decreased methylation of CYTIP gene (PMID 31601247)
- [bisphenol A co-treated with Fulvestrant] results in increased methylation of DAAM1 gene (PMID 31601247)
- [bisphenol A co-treated with Fulvestrant] results in decreased methylation of DAAM2 gene (PMID 31601247)
- [bisphenol A co-treated with Fulvestrant] results in increased methylation of DAB1 gene (PMID 31601247)
- [bisphenol S co-treated with Fulvestrant] results in decreased methylation of DAB1 gene (PMID 31601247)
- [bisphenol A co-treated with Fulvestrant] results in increased methylation of DAB2 gene (PMID 31601247)
- [bisphenol A co-treated with Fulvestrant] affects the methylation of DACH1 gene (PMID 31601247)
- [bisphenol A co-treated with Fulvestrant] results in decreased methylation of DAGLB gene (PMID 31601247)
- [bisphenol A co-treated with Fulvestrant] results in increased methylation of DALRD3 gene (PMID 31601247)
- [bisphenol A co-treated with Fulvestrant] results in increased methylation of DAPK1 gene (PMID 31601247)
- [bisphenol A co-treated with Fulvestrant] results in increased methylation of DAPP1 gene (PMID 31601247)
- [bisphenol A co-treated with Fulvestrant] affects the methylation of DAXX gene (PMID 31601247)
- [bisphenol F co-treated with Fulvestrant] results in increased methylation of DAXX gene (PMID 31601247)
- [bisphenol A co-treated with Fulvestrant] results in increased methylation of DAZAP1 gene (PMID 31601247)
- [bisphenol A co-treated with Fulvestrant] results in increased methylation of DCAF4L2 gene (PMID 31601247)
- [bisphenol A co-treated with Fulvestrant] results in decreased methylation of DCAF5 gene (PMID 31601247)
- [bisphenol A co-treated with Fulvestrant] results in increased methylation of DCAF7 gene (PMID 31601247)
- [bisphenol A co-treated with Fulvestrant] results in decreased methylation of DCBLD2 gene (PMID 31601247)
- [bisphenol A co-treated with Fulvestrant] results in increased methylation of DCC gene (PMID 31601247)
- [bisphenol A co-treated with Fulvestrant] results in increased methylation of DCHS1 gene (PMID 31601247)
- [bisphenol A co-treated with Fulvestrant] results in increased methylation of DCHS2 gene (PMID 31601247)
- [bisphenol A co-treated with Fulvestrant] results in decreased methylation of DCT gene (PMID 31601247)
- [bisphenol A co-treated with Fulvestrant] results in decreased methylation of DDAH2 gene (PMID 31601247)
- [bisphenol A co-treated with Fulvestrant] results in increased methylation of DDB1 gene (PMID 31601247)
- [bisphenol A co-treated with Fulvestrant] results in increased methylation of DDC gene (PMID 31601247)
- [bisphenol A co-treated with Fulvestrant] results in increased methylation of DDOST gene (PMID 31601247)
- [bisphenol F co-treated with Fulvestrant] results in decreased methylation of DDOST gene (PMID 31601247)
- [bisphenol A co-treated with Fulvestrant] results in increased methylation of DDX19A gene (PMID 31601247)
- [bisphenol A co-treated with Fulvestrant] results in increased methylation of DDX20 gene (PMID 31601247)
- [bisphenol A co-treated with Fulvestrant] results in decreased methylation of DDX3X gene (PMID 31601247)
- [bisphenol A co-treated with Fulvestrant] results in increased methylation of DDX41 gene (PMID 31601247)
- [bisphenol F co-treated with Fulvestrant] results in increased methylation of DDX43 gene (PMID 31601247)
- [bisphenol A co-treated with Fulvestrant] results in increased methylation of DEAF1 gene (PMID 31601247)
- [bisphenol A co-treated with Fulvestrant] results in increased methylation of DEDD2 gene (PMID 31601247)
- [bisphenol A co-treated with Fulvestrant] results in decreased methylation of DEF6 gene (PMID 31601247)
- [bisphenol A co-treated with Fulvestrant] results in decreased methylation of DEF8 gene (PMID 31601247)
- [bisphenol S co-treated with Fulvestrant] results in decreased methylation of DEFB123 gene (PMID 31601247)
- Fulvestrant inhibits the reaction [Estradiol results in increased expression of DEK protein] (PMID 23071688)
- [bisphenol A co-treated with Fulvestrant] results in decreased methylation of DENND1A gene (PMID 31601247)
- [bisphenol A co-treated with Fulvestrant] results in increased methylation of DENND1B gene (PMID 31601247)
- [bisphenol A co-treated with Fulvestrant] results in decreased methylation of DENND2B gene (PMID 31601247)
- [bisphenol A co-treated with Fulvestrant] results in decreased methylation of DENND4A gene (PMID 31601247)
- [bisphenol A co-treated with Fulvestrant] results in increased methylation of DENND5B gene (PMID 31601247)
- [bisphenol A co-treated with Fulvestrant] results in increased methylation of DEPDC5 gene (PMID 31601247)
- [bisphenol A co-treated with Fulvestrant] results in increased methylation of DEPDC7 gene (PMID 31601247)
- [bisphenol A co-treated with Fulvestrant] results in increased methylation of DEPTOR gene (PMID 31601247)
- [bisphenol A co-treated with Fulvestrant] results in increased methylation of DERA gene (PMID 31601247)
- [bisphenol F co-treated with Fulvestrant] results in increased methylation of DERA gene (PMID 31601247)
- [bisphenol F co-treated with Fulvestrant] results in decreased methylation of DGKD gene (PMID 31601247)
- [bisphenol A co-treated with Fulvestrant] results in increased methylation of DGKZ gene (PMID 31601247)
- [bisphenol F co-treated with Fulvestrant] results in increased methylation of DGKZ gene (PMID 31601247)
- [bisphenol A co-treated with Fulvestrant] results in decreased methylation of DHFR gene (PMID 31601247)
- [bisphenol A co-treated with Fulvestrant] results in decreased methylation of DHRS3 gene (PMID 31601247)
- [bisphenol A co-treated with Fulvestrant] results in decreased methylation of DHX29 gene (PMID 31601247)
- [bisphenol A co-treated with Fulvestrant] results in increased methylation of DHX32 gene (PMID 31601247)
- [bisphenol A co-treated with Fulvestrant] results in decreased methylation of DHX33 gene (PMID 31601247)
- [bisphenol A co-treated with Fulvestrant] results in decreased methylation of DIAPH1 gene (PMID 31601247)
- [bisphenol A co-treated with Fulvestrant] results in decreased methylation of DIP2B gene (PMID 31601247)
- [bisphenol F co-treated with Fulvestrant] results in increased methylation of DIP2B gene (PMID 31601247)
- [bisphenol A co-treated with Fulvestrant] affects the methylation of DIP2C gene (PMID 31601247)
- [bisphenol F co-treated with Fulvestrant] affects the methylation of DIP2C gene (PMID 31601247)
- [bisphenol F co-treated with Fulvestrant] results in increased methylation of DIPK1B gene (PMID 31601247)
- [bisphenol A co-treated with Fulvestrant] results in increased methylation of DIPK2B gene (PMID 31601247)
- [bisphenol A co-treated with Fulvestrant] results in decreased methylation of DIRAS2 gene (PMID 31601247)
- [bisphenol A co-treated with Fulvestrant] results in increased methylation of DIRC3 gene (PMID 31601247)
- [bisphenol S co-treated with Fulvestrant] results in decreased methylation of DIRC3 gene (PMID 31601247)
- [bisphenol A co-treated with Fulvestrant] results in increased methylation of DISC1 gene (PMID 31601247)
- [bisphenol S co-treated with Fulvestrant] results in increased methylation of DISC1 gene (PMID 31601247)
- [bisphenol A co-treated with Fulvestrant] results in increased methylation of DISP3 gene (PMID 31601247)
- [bisphenol A co-treated with Fulvestrant] results in decreased methylation of DIXDC1 gene (PMID 31601247)
- [bisphenol F co-treated with Fulvestrant] results in decreased methylation of DKK2 gene (PMID 31601247)
- [bisphenol A co-treated with Fulvestrant] results in increased methylation of DLD gene (PMID 31601247)
- [bisphenol A co-treated with Fulvestrant] results in decreased methylation of DLEU1 gene (PMID 31601247)
- [bisphenol A co-treated with Fulvestrant] results in increased methylation of DLG2 gene (PMID 31601247)
- [bisphenol A co-treated with Fulvestrant] results in increased methylation of DLGAP1 gene (PMID 31601247)
- [bisphenol S co-treated with Fulvestrant] results in increased methylation of DLGAP1 gene (PMID 31601247)
- [bisphenol A co-treated with Fulvestrant] results in decreased methylation of DLGAP2 gene (PMID 31601247)
- [bisphenol A co-treated with Fulvestrant] results in decreased methylation of DLX6-AS1 gene (PMID 31601247)
- [bisphenol A co-treated with Fulvestrant] affects the methylation of DMD gene (PMID 31601247)
- [bisphenol A co-treated with Fulvestrant] results in increased methylation of DMKN gene (PMID 31601247)
- [bisphenol S co-treated with Fulvestrant] results in decreased methylation of DMRTB1 gene (PMID 31601247)
- [bisphenol A co-treated with Fulvestrant] results in decreased methylation of DMRTC2 gene (PMID 31601247)
- [bisphenol F co-treated with Fulvestrant] results in increased methylation of DNAAF5 gene (PMID 31601247)
- [bisphenol A co-treated with Fulvestrant] results in increased methylation of DNAH10 gene (PMID 31601247)
- [bisphenol F co-treated with Fulvestrant] results in decreased methylation of DNAH3 gene (PMID 31601247)
- [bisphenol A co-treated with Fulvestrant] results in increased methylation of DNAI7 gene (PMID 31601247)
- [bisphenol A co-treated with Fulvestrant] results in decreased methylation of DNAJB14 gene (PMID 31601247)
- [bisphenol A co-treated with Fulvestrant] results in decreased methylation of DNAJB4 gene (PMID 31601247)
- [bisphenol A co-treated with Fulvestrant] results in decreased methylation of DNAJC16 gene (PMID 31601247)
- [bisphenol A co-treated with Fulvestrant] results in decreased methylation of DNAJC5 gene (PMID 31601247)
- [bisphenol A co-treated with Fulvestrant] results in increased methylation of DNAL1 gene (PMID 31601247)
- [bisphenol A co-treated with Fulvestrant] affects the methylation of DNHD1 gene (PMID 31601247)
- [bisphenol A co-treated with Fulvestrant] results in increased methylation of DNM3 gene (PMID 31601247)
- [Fulvestrant co-treated with Sirolimus] results in decreased expression of DNMT1 mRNA (PMID 19016759)
- Fulvestrant inhibits the reaction [bisphenol A results in decreased expression of DNMT1 mRNA] (PMID 34537452)
- Fulvestrant inhibits the reaction [bisphenol A results in decreased expression of DNMT1 protein] (PMID 34537452)
- Fulvestrant inhibits the reaction [bisphenol A results in increased expression of DNMT1 mRNA] (PMID 31601247)
- [bisphenol A co-treated with Fulvestrant] results in increased methylation of DNMT3A gene (PMID 31601247)
- Fulvestrant inhibits the reaction [bisphenol A results in increased expression of DNMT3A protein] (PMID 34537452)
- Fulvestrant inhibits the reaction [bisphenol A results in increased expression of DNMT3B protein] (PMID 34537452)
- [bisphenol S co-treated with Fulvestrant] results in decreased methylation of DNTT gene (PMID 31601247)
- [bisphenol A co-treated with Fulvestrant] results in decreased methylation of DOC2GP gene (PMID 31601247)
- [bisphenol A co-treated with Fulvestrant] results in decreased methylation of DOCK1 gene (PMID 31601247)
- [bisphenol S co-treated with Fulvestrant] results in increased methylation of DOCK1 gene (PMID 31601247)
- [bisphenol S co-treated with Fulvestrant] results in increased methylation of DOCK6 gene (PMID 31601247)
- [bisphenol A co-treated with Fulvestrant] results in increased methylation of DOCK9 gene (PMID 31601247)
- [bisphenol A co-treated with Fulvestrant] results in increased methylation of DOK2 gene (PMID 31601247)
- [bisphenol A co-treated with Fulvestrant] affects the methylation of DOK6 gene (PMID 31601247)
- [bisphenol S co-treated with Fulvestrant] results in decreased methylation of DOK6 gene (PMID 31601247)
- [bisphenol A co-treated with Fulvestrant] results in decreased methylation of DOP1A gene (PMID 31601247)
- [bisphenol F co-treated with Fulvestrant] results in increased methylation of DOT1L gene (PMID 31601247)
- [bisphenol S co-treated with Fulvestrant] results in decreased methylation of DPEP2 gene (PMID 31601247)
- [bisphenol A co-treated with Fulvestrant] results in decreased methylation of DPF1 gene (PMID 31601247)
- [bisphenol A co-treated with Fulvestrant] results in increased methylation of DPF3 gene (PMID 31601247)
- [bisphenol A co-treated with Fulvestrant] results in increased methylation of DPH6-DT gene (PMID 31601247)
